La-related protein 7
KEGG ortholog K15191
Symbol: LARP7

## Diseases
  Alazami syndrome (H02233)

## Functional classification
  KEGG Orthology (KO) > Brite Hierarchies > Protein families: genetic information processing > Transcription machinery
  Transcription machinery > Eukaryotic type > RNA polymerase II system > Other transcription-related factors > 7SK RNP complex

## Genes in model organisms
  Homo sapiens (human): LARP7
  Mus musculus (house mouse): Larp7
  Drosophila melanogaster (fruit fly): Larp7
  Arabidopsis thaliana (thale cress): LARP6b, LARP6c, LARP6a
  Rattus norvegicus (rat): Larp7
  Danio rerio (zebrafish): larp7
  Oryza sativa japonica (Japanese rice): 4325141, 4333271, 4342177, 4346201, 4350201, 9269121

## References
  Barboric M et al. 7SK snRNP/P-TEFb couples transcription elongation with alternative splicing and is essential for vertebrate development. Proc Natl Acad Sci U S A 106:7798-803 (2009) PMID:19416841
  He N et al. A La-related protein modulates 7SK snRNP integrity to suppress P-TEFb-dependent transcriptional elongation and tumorigenesis. Mol Cell 29:588-99 (2008) PMID:18249148
